NADPH repair (eukaryotes)

Organism: Homo sapiens
Source: HumanCyc (gene list; steps from MetaCyc)

Reaction steps:
1. NADPH + H2O => (S)-NADPHX (RXN-20457; spontaneous)
   follows step 2
2. ATP + (S)-NADPHX => NADPH + ADP + phosphate + H+ (EC 4.2.1.93; RXN-13139)
   enzyme: ATP-dependent NADPH-hydrate dehydratase, encoded by NAXD, CARKD
   follows step 4
3. NADPH + H2O => (R)-NADPHX (RXN-20456; spontaneous)
4. (R)-NADPHX => (S)-NADPHX (EC 5.1.99.6; RXN-13142)
   enzyme: NADPHX epimerase, encoded by APOA1BP

Genes (2): NAXD, NAXE

Identifier: PWY-8137
Pathway class: Generation of Precursor Metabolites and Energy
Expected taxonomic range: Eukaryota
Key reactions: ATP-dependent NADPH-hydrate dehydratase
